Proposed mechanism of TNFAlpha-induced mitochondrial dysfunction and activation of apoptotic signaling pathways in the intestinal epithelial cells during NEC
Tumor necrosis factor-α and apoptosis signal-regulating kinase 1 control reactive oxygen species release, mitochondrial autophagy and c-Jun N-terminal kinase/p38 phosphorylation during necrotizing enterocolitis. Naira Baregamian, et al. Oxid Med Cell Longev. 2009 Nov-Dec;2(5):297-306. PMC2835918, F5

A proposed mechanism of TNFα-induced mitochondrial dysfunction and activation of apoptotic signaling pathways in the intestinal epithelial cells during NEC. Apoptosis-inducing factor (AIF); apoptotic protease activating factor 1 (APAF-1); apoptosis signal-regulating kinase 1 (ASK1); c-Jun N-terminal kinase (JNK)/p38 pathway; mitogen-activated protein kinase (MAPK); reactive oxygen species (ROS); thioredoxin-apoptosis signal-regulating kinase 1 (Trx(SH)2-ASK1) complex; tumor necrosis factor-α (TNFα).

Automatic matches of the figure's words to Homo sapiens gene names (unchecked): CASP10, CASP12, MAPK12, CASP14, CASP5, MAP3K5, MAPK11, CASP4, CASP7, CASP8, CASP9, MAPK8, AIFM1, MAPK14, CASP3, MAPK9, CASP6, CASP2, MAPK13, MAPK10, APAF1, MAPK1, MAPK3, CASP1, TNF
